Zfp219: innate immunity interactions
Curated in InnateDB. Organism: Mus musculus.

- Stat4 interacts with Zfp219 (transcriptional regulation; Zfp219 dna). chromatin immunoprecipitation array, CD4-positive helper T cell, PMID 19710469
- Zfp219 interacts with Ncoa3 (physical association). two hybrid, PMID 14611647
- Zfp219 interacts with Pias1 (physical association). two hybrid, PMID 14611647
- Zfp219 interacts with Sufu (physical association). two hybrid, PMID 14611647
- Zfp219 physically associates with Zfp219 (physical association). two hybrid, PMID 14611647